Siroheme biosynthesis in Bordetella avium (strain 197N)

Class: Porphyrin-containing compound metabolism

Sub-pathway: precorrin-2 from uroporphyrinogen III
Step 1 of 1: Siroheme synthase, gene cysG (BAV0848), UniProt Q2KWB0, EC 2.1.1.107, 1.3.1.76, 4.99.1.4
  uroporphyrinogen III + 2 S-adenosyl-L-methionine = precorrin-2 + 2 S-adenosyl-L-homocysteine + H(+) [RHEA:32459]
  precorrin-2 + NAD(+) = sirohydrochlorin + NADH + 2 H(+) [RHEA:15613]
  siroheme + 2 H(+) = sirohydrochlorin + Fe(2+) [RHEA:24360]
  Evidence for the pathway: by sequence model

Sub-pathway: sirohydrochlorin from precorrin-2
Step 1 of 1: Siroheme synthase, gene cysG (BAV0848), UniProt Q2KWB0, EC 2.1.1.107, 1.3.1.76, 4.99.1.4
  uroporphyrinogen III + 2 S-adenosyl-L-methionine = precorrin-2 + 2 S-adenosyl-L-homocysteine + H(+) [RHEA:32459]
  precorrin-2 + NAD(+) = sirohydrochlorin + NADH + 2 H(+) [RHEA:15613]
  siroheme + 2 H(+) = sirohydrochlorin + Fe(2+) [RHEA:24360]
  Function: Multifunctional enzyme that catalyzes the SAM-dependent methylations of uroporphyrinogen III at position C-2 and C-7 to form precorrin-2 via precorrin-1. Then it catalyzes the NAD-dependent ring dehydrogenation of precorrin-2 to yield sirohydrochlorin. Finally, it catalyzes the ferrochelation of sirohydrochlorin to yield siroheme.
  Evidence for the pathway: by sequence model

Sub-pathway: siroheme from sirohydrochlorin
Step 1 of 1: Siroheme synthase, gene cysG (BAV0848), UniProt Q2KWB0, EC 2.1.1.107, 1.3.1.76, 4.99.1.4
  uroporphyrinogen III + 2 S-adenosyl-L-methionine = precorrin-2 + 2 S-adenosyl-L-homocysteine + H(+) [RHEA:32459]
  precorrin-2 + NAD(+) = sirohydrochlorin + NADH + 2 H(+) [RHEA:15613]
  siroheme + 2 H(+) = sirohydrochlorin + Fe(2+) [RHEA:24360]
  Evidence for the pathway: by sequence model
